Neutrophil Chemotaxis
Rostock disease maps (immune cells, liver, lysosome). Organism: Homo sapiens.

Steps:
- CXCL7 => CXCR1 [Neutrophils] (CXCR1 also binds CXCL6 (granulocyte chemotactic protein-2) and possibly CXCL7 (neutrophil-activating protein-2).; PMID 22633458, 24218476)
- CXCR1 [Neutrophils] => g proteins (GNB:GNA:GNG) [Neutrophils] (After ligand binding to CXCR1 in neutrophils, the receptor primarily activates Gi proteins.; PMID 24218476)
- CXCR1 [Neutrophils] activates neutrophil response [Neutrophils]
- g proteins (GNB:GNA:GNG) [Neutrophils] => gna [Neutrophils] + s157 (GNB:GNG) [Neutrophils] (dissociation; GPCR signaling is terminated by the family of regulator of G-protein signaling (RGS) proteins, the function of which has mainly been attributed to their ability to interact with G-α subunits of heterotrimeric G proteins. RGS proteins are GAPs that enhance the rate of GTP hydrolysis of G-α subunits.; PMID 26635408, 31292161)
- g proteins (GNB:GNA:GNG) [Neutrophils] activates rho family gtpases (RAC1:CDC42:RAC2:RAC3) {Family} [Neutrophils] (PMID 15992538)
- s157 (GNB:GNG) [Neutrophils] activates s310 (PLCG1:PLCG2) [Neutrophils]
- pip2 [Neutrophils] => ip3 [Neutrophils] + dag [Neutrophils] (dissociation; catalysed by s310 (PLCG1:PLCG2) [Neutrophils]; G beta gamma subunits activate phospholipase C gamma, to PIP2, andIP3, and a rapid increase in cytosolic Ca+2 or to diacylglycerol, inositol-1-4,5-triphosphate, Protein Kinase C (PKC) and inflammatory gene expression.; PMID 31292161)
- dag [Neutrophils] activates protein kinases c [Neutrophils]
- protein kinases c [Neutrophils] may activate regulation of acute inflammatory response [Neutrophils]
- ip3 [Neutrophils] activates ca2+ [Neutrophils] (PMID 7511641)
- ca2+ [Neutrophils] may activate cell motility [Neutrophils] (PMID 15992538)
- ca2+ [Neutrophils] => prkca:ca:4xps (PRKCA:Ca2+:4xPS) [Neutrophils] (transport)
- prkca:ca:4xps (PRKCA:Ca2+:4xPS) [Neutrophils] activates regulation of actin cytoskeleton reorganization [Neutrophils]
- gna [Neutrophils] inhibits cyclic amp [Neutrophils] (Common GPCR signaling pathways include Gαi-mediated cyclic AMP inhibition.; PMID 31096719)
- rho family gtpases (RAC1:CDC42:RAC2:RAC3) {Family} [Neutrophils] activates wasp family (WASF2:WASF3:WASF1:WAS) {Family} [Neutrophils] (PMID 15992538)
- rho family gtpases (RAC1:CDC42:RAC2:RAC3) {Family} [Neutrophils] activates PAK1 [Neutrophils] (PMID 15992538)
- wasp family (WASF2:WASF3:WASF1:WAS) {Family} [Neutrophils] activates arpc (ACTR2:ACTR3) [Neutrophils] (PMID 15992538)
- arpc (ACTR2:ACTR3) [Neutrophils] may activate regulation of actin cytoskeleton reorganization [Neutrophils] (PMID 15992538)
- PAK1 [Neutrophils] activates LIMK1 [Neutrophils] (PMID 15992538)
- LIMK1 [Neutrophils] may activate regulation of actin cytoskeleton reorganization [Neutrophils] (PMID 15992538)
- kynurenic acid => GPR35 [Neutrophils] (GPR35, a previously orphan G protein-coupled receptor, functions as a receptor for the kynurenine pathway intermediate kynurenic acid.; PMID 16754668)
- GPR35 [Neutrophils] activates g proteins (GNB:GNA:GNG) [Neutrophils] (Kynurenic acid elicits calcium mobilization and inositol phosphate production in a GPR35-dependent manner in the presence of Gqi/o chimeric G proteins.; PMID 16754668)
- GPR35 [Neutrophils] activates neutrophil response [Neutrophils]
- CXCL1 activates CXCR2 [Neutrophils] (CXCL1 (previously known as GRO1 oncogene; NAP-3; MSGA-alpha) (Richmond A et al, 1988) is expressed by neutrophils, macrophages and epithelial cells and possesses neutrophil chemoattractant activity. It is secreted by melanoma cells and is implicated in melanoma pathogenesis.; PMID 2970963, 22633458)
- CXCR2 [Neutrophils] => g proteins (GNB:GNA:GNG) [Neutrophils] (After ligand binding to CXCR2 in neutrophils, the receptor primarily activates Gi proteins.; PMID 24218476)
- CXCR2 [Neutrophils] activates neutrophil response [Neutrophils]
- CXCL8 => CXCR1 [Neutrophils] (Strong interaction of CXCL8 with the N′-terminal domain of CXCR1 may lead to dissociation of this receptor domain from the membrane with which it interacted, followed by transition of the chemokine to a second binding site composed of the extracellular loops and transmembrane residues.; PMID 22633458, 24218476)
- CXCL8 activates CXCR2 [Neutrophils] (CXCR2 (High affinity interleukin-8 receptor B) (Murphy PM and Tiffany HL, 1991) is closely related to CXCR1 and binding of IL-8 to the receptor causes activation of neutrophils.; PMID 22633458)
- CXCL6 => CXCR1 [Neutrophils] (CXCR1 also binds CXCL6 (granulocyte chemotactic protein-2) and possibly CXCL7 (neutrophil-activating protein-2).; PMID 22633458, 24218476)
- CXCL6 activates CXCR2 [Neutrophils] (PMID 22633458)
- CXCL17 => GPR35 [Neutrophils] (CXCL17 signals through the orphan G-protein coupled receptor GPR35.; PMID 25411203)
- CXCL2 activates CXCR2 [Neutrophils] (CXCL2 (MIP2-alpha;Gro-beta;Gro-2) (Iida N and Grotendorst GR, 1990; Haskill S et al, 1990) is closely related to CXCL1 (90% amino acid sequence). It is secreted by monocytes and macrophages and attracts polymorphonuclear leukocytes and hematopoietic stem cells.; PMID 2078213, 22633458)
- MIF activates CXCR2 [Neutrophils] (Macrophage migration inhibitory factor (MIF) is an evolutionary conserved cytokine with proinflammatory functions, and has also been claimed to be a non-canonical CXCR2 ligand.; PMID 22633458)
- CXCL5 activates CXCR2 [Neutrophils] (PMID 22633458)
- CCL19 => CCRL2 [Neutrophils] (CCRL2 binds the chemokine CCL19 with an affinity similar to the binding of CCL19 to its other receptor CCR7. CCRL2 may have a role in modulating chemokine-triggered immune responses by capturing and internalizing CCL19.; PMID 20002784)
- CCRL2 [Neutrophils] may activate g proteins (GNB:GNA:GNG) [Neutrophils] (PMID 15992538)
- CCRL2 [Neutrophils] activates neutrophil response [Neutrophils]
- CXCL3 activates CXCR2 [Neutrophils] (PMID 22633458)
- atp [Neutrophils] => cyclic amp [Neutrophils] (.PGI2 and NO are released from endothelial cells and stimulate the activation of cyclic AMP; PMID 26635408)

Genes: PLCG1, PLCG2, PRKCA, RAC1, WASF2, WASF3, WASF1, WAS, CDC42, RAC2, RAC3, ACTR2, ACTR3, CXCR1, CCRL2, GPR35, CXCR2, PAK1, LIMK1, CCL19, CXCL17, CXCL1, CXCL5, CXCL3, CXCL2, CXCL8, CXCL6, PPBP, MIF

Small molecules and drugs: Ca2+, 4xPS, cyclic amp, atp, pip2, dag, ip3, ca2+, kynurenic acid

Outcomes and processes: regulation of acute inflammatory response, cell motility, regulation of actin cytoskeleton reorganization, neutrophil response